MNXR192872: reaction in the MetaNetX namespace

Reaction: (S-adenosyl-L-methionyl)adenylate (MNXM1132185) + diphosphate (MNXM11) = S-adenosyl-L-methionine (MNXM1363767) + H(+) (MNXM1) + ATP (MNXM3)
Mass and charge balanced.
EC numbers: 2.7.7

The same reaction in each source database:
- MetaCyc RXN-21110: S-adenosyl-L-methionine + ATP + H+ => (S-adenosyl-L-methionyl)adenylate + diphosphate
